Regulator: TFDP1
Type: protein
Organism: Homo sapiens
Identifier: Q14186
Protein name: Transcription factor Dp-1

Targets:
TFDP1 up-regulates the activity of E2F1 by binding. PMID 14618416
TFDP1 increases the expression of CCNE1 by transcriptional regulation (indirect). PMID 14618416
TFDP1 increases the expression of CDK1 by transcriptional regulation (indirect). PMID 14618416
TFDP1 increases the expression of DHFR by transcriptional regulation (indirect). PMID 14618416
TFDP1 increases the expression of MYBL2 by transcriptional regulation (indirect). PMID 14618416
TFDP1 increases the expression of PCNA by transcriptional regulation (indirect). PMID 14618416
TFDP1 increases the expression of RRM1 by transcriptional regulation (indirect). PMID 14618416
TFDP1 increases the expression of TYMS by transcriptional regulation (indirect). PMID 14618416